# tRNA-binding protein
KEGG ortholog K06878

Functional classification
KEGG Orthology (KO) > Not Included in Pathway or Brite > Poorly characterized > General function prediction only

Genes in model organisms
Escherichia coli K-12 MG1655: ygjH
Bacillus subtilis subsp. subtilis 168: csaA, ytpR
Pseudomonas aeruginosa PAO1: csaA

Cross-references
COG: COG0073

References
Muller J et al. Suppression of the growth and export defects of an Escherichia coli secA(Ts) mutant by a gene cloned from Bacillus subtilis. Mol Gen Genet 235:89-96 (1992) PMID:1435734
